Pathway figure: Signaling pathways in obesity: mechanisms and therapeutic interventions
Paper: Signaling pathways in obesity: mechanisms and therapeutic interventions. Xue Wen, et al. Signal Transduct Target Ther. 2022;7:298. PMC9420733, F6
Automatic matches of the figure's words to Homo sapiens gene names (unchecked): ARC, PYY, CCK, POMC, MC2R, NPY, AGRP, MC3R, MC4R

Caption: Melanocortin pathway in obesity pathogenesis. The melanocortin pathway consists of POMC; melanocortin receptors MC1R-MC5R; and agouti and AgRP. POMC/CART neurons in ARC are stimulated by anorexigenic hormones in the third ventricle like GLP-1, leptin, CCK, PYY, and 5-HT, while suppressed by orexigenic hormones like Ghrelin, ILP-5, and asprosin. Upon stimulation, POMC/CART neurons secrete POMC including α-MSH and ACTH. α-MSH is released into the PVN. By interacting with MC4R, α-MSH activates PVN neurons and displays anti-obesity effects by inhibiting adipogenesis, promoting lipolysis, inducing WAT browning, reducing food intake, and improving insulin sensitivity. ACTH released by POMC/CART neurons actions on adipocytes directly by binding to MC2R, further promoting lipolysis. However, these effects can be abolished by AgRP, which is the endogenous antagonist of POMC and is secreted by AgRP/NPY neurons in ARC. Conversely, AgRP/NPY neurons can be stimulated by orexigenic hormones in the third ventricle but inhibited by anorexigenic hormones. Notably, POMC/CART and AgRP/NPY neurons interact mutually. NPY receptor Y1R is expressed in POMC/CART neurons and its activation inhibits POMC neurons in the ARC. In contrast, MC3R expressed in AgRP/NPY neurons seems to increase food intake in an “AgRP circuitry”-dependent manner
